tabtoxinine-beta-lactam biosynthesis (MetaCyc pathway; reactions matched in BKMS-react)

-  (EC 3.4);  (EC 3.4.11): Tabtoxin + H2O <=> Tabtoxinine-beta-lactam + L-Threonine
   note: natural substrates
   ids: MetaCyc RXN-19255
-  (EC SPONTANEOUS): Tabtoxin <=> Isotabtoxin
   note: natural substrates
   ids: MetaCyc RXN-19259
-  (EC 2.3.1): Acetyl-CoA + Tabtoxinine-beta-lactam <=> CoA + N1-Acetyl-tabtoxinine-beta-lactam
   note: natural substrates
   ids: MetaCyc RXN-19257
- no enzyme assigned: (S)-2,3,4,5-tetrahydrodipicolinate = tabtoxinine-beta-lactam
   note: natural substrates
   ids: MetaCyc RXN-19260
-  (EC SPONTANEOUS): Tabtoxinine-beta-lactam <=> Tabtoxinine-delta-lactam
   note: natural substrates
   ids: MetaCyc RXN-19258
-  (EC 6.3.2): ATP + tabtoxinine-beta-lactam + L-threonine = AMP + diphosphate + beta-tabtoxin + H+
   note: natural substrates
   ids: MetaCyc RXN-19254
Gene names in square brackets are Swiss-Prot proteins with that EC number.